TAT deficiency
KEGG variant 6898v1, Homo sapiens
Type: 
Gene: TAT  tyrosine aminotransferase

## Variations
  mutations; OmimVar: 613018

## Networks
  Phenylalanine and tyrosine metabolism (nt06016)

## Diseases
  Tyrosinemia (H00165)

## References
  Natt E et al. Point mutations in the tyrosine aminotransferase gene in tyrosinemia type II. Proc Natl Acad Sci U S A 89:9297-301 (1992) PMID:1357662
